EC 3.4.13.9: Xaa-Pro dipeptidase (BRENDA) (part 6 of 7)
Reaction: hydrolysis of Xaa-/-Pro dipeptides; also acts on aminoacyl-hydroxyproline analogs. No action on Pro-Pro

Protein in Stenotrophomonas maltophilia: studied in [Suga 1995, Theriot 2009]
Substrates and products in Stenotrophomonas maltophilia: His-Pro + H2O -> His + Pro [Suga 1995]; Ile-Pro + H2O -> Ile + Pro [Suga 1995]; L-Ala-Pro + H2O -> L-Ala + Pro [Suga 1995]; L-Phe-Pro + H2O -> L-Phe + Pro [Suga 1995]; L-Val-Pro + H2O -> L-Val + Pro [Suga 1995]; Leu-Pro + H2O -> Leu + Pro [Suga 1995]; Met-Pro + H2O -> Met + Pro [Suga 1995]; Pro-Pro + H2O -> Pro + Pro [Suga 1995]; Ser-Pro + H2O -> Ser + Pro [Suga 1995]; Thr-Pro + H2O -> Thr + Pro [Suga 1995]; Tyr-Pro + H2O -> Tyr + Pro [Suga 1995]
Metals and ions in Stenotrophomonas maltophilia: Mn2+ (stimulation) [Suga 1995]; Co2+ (activates) [Theriot 2009]; Mn2+ (requires divalent cations for activity, most active with manganese) [Theriot 2009]
Activators (+) in Stenotrophomonas maltophilia: diethyldithiocarbamate (activation) [Suga 1995]; EDTA (activation) [Suga 1995]; EGTA (activation) [Suga 1995]
Inhibitors (-) in Stenotrophomonas maltophilia: 1,10-phenanthroline [Suga 1995]; 2-mercaptoethanol (weakly) [Suga 1995]; Cu2+ [Suga 1995]; Hg2+ [Suga 1995]; p-chloromercuribenzoate [Suga 1995]; phenylacetyl-thioproline [Suga 1995]; Z-L-proline [Suga 1995]; Zn2+ [Suga 1995]
Specific activity in Stenotrophomonas maltophilia: 7.35 µmol/min/mg [Suga 1995]
Subunits in Stenotrophomonas maltophilia: dimer (2 * 51000, SDS-PAGE) [Suga 1995]; dimer [Theriot 2009]
Molecular weight in Stenotrophomonas maltophilia: 51000 Da (2 * 51000, SDS-PAGE) [Suga 1995]; 100000 Da (gel filtration) [Suga 1995]
pH optimum in Stenotrophomonas maltophilia: 7.5 [Suga 1995]
Temperature optimum in Stenotrophomonas maltophilia: 35 °C [Suga 1995]
pH stability in Stenotrophomonas maltophilia: 6-8.5 (for 60 min at 37°C) [Suga 1995]
Names used in Stenotrophomonas maltophilia: prolidase [Theriot 2009]

Protein in Lactobacillus delbrueckii: subsp. bulgaricus CNRZ 397 [Morel 1999]; subsp. lactis DSM 7290 [Stucky 1995]; gene pepQ [Theriot 2009]
Substrates and products in Lactobacillus delbrueckii: Arg-Pro + H2O -> Arg + Pro [Morel 1999]; L-Ala-Pro + H2O -> L-Ala + Pro [Morel 1999]; L-Phe-Pro + H2O -> L-Phe + Pro [Morel 1999]; L-Val-Pro + H2O -> L-Val + Pro [Morel 1999]; Leu-Pro + H2O -> Leu + Pro [Morel 1999, Stucky 1995]; no substrate: Pro-Pro, Gly-Pro [Morel 1999]; the enzyme only hydrolyzes dipeptides with a proline in the C-terminus and cannot cleave dipeptides with proline in the N-terminus [Theriot 2009]
Metals and ions in Lactobacillus delbrueckii: Zn2+ (requirement) [Morel 1999]; Ca2+ (stimulation) [Stucky 1995]; Co2+ [Stucky 1995]; Fe3+ (stimulation) [Stucky 1995]; Mg2+ (stimulation) [Stucky 1995]; Mn2+ (stimulation) [Stucky 1995]; Zn2+ (requires divalent cations for activity, most active with zinc) [Theriot 2009]
Inhibitors (-) in Lactobacillus delbrueckii: bestatin [Morel 1999]; dithiothreitol [Morel 1999]; EDTA [Morel 1999, Stucky 1995]; 1,10-phenanthroline [Stucky 1995]; Cu2+ [Stucky 1995]; Zn2+ [Stucky 1995]
KM in Lactobacillus delbrueckii: 2.2 mM for Leu-Pro [Morel 1999]
Specific activity in Lactobacillus delbrueckii: 446 µmol/min/mg [Morel 1999]
Subunits in Lactobacillus delbrueckii: dimer (2 * 50000, SDS-PAGE) [Morel 1999]
Molecular weight in Lactobacillus delbrueckii: 50000 Da (2 * 50000, SDS-PAGE) [Morel 1999]; 68000-70000 Da (gel filtration) [Morel 1999]
pH optimum in Lactobacillus delbrueckii: 6 [Morel 1999]
Temperature optimum in Lactobacillus delbrueckii: 50 °C [Morel 1999]
Cloning in Lactobacillus delbrueckii: expression in Escherichia coli [Morel 1999, Stucky 1995]
Names used in Lactobacillus delbrueckii: PepQ [Theriot 2009]; prolidase [Theriot 2009]

Protein in Microbacterium esteraromaticum: studied in [Fujii 1996]
Substrates and products in Microbacterium esteraromaticum: Gly-Hyp + H2O -> Gly + Hyp [Fujii 1996]; Gly-Pro + H2O -> Gly + Pro [Fujii 1996]; Ile-Pro + H2O -> Ile + Pro [Fujii 1996]; L-Ala-Pro + H2O -> L-Ala + Pro [Fujii 1996]; Leu-Pro + H2O -> Leu + Pro [Fujii 1996]; Pro-Hyp + H2O -> Pro + Hyp [Fujii 1996]; Pro-Pro + H2O -> Pro + Pro [Fujii 1996]; Ser-Pro + H2O -> Ser + Pro [Fujii 1996]; Thr-Pro + H2O -> Thr + Pro [Fujii 1996]
Metals and ions in Microbacterium esteraromaticum: Mn2+ (no stimulation) [Fujii 1996]
Inhibitors (-) in Microbacterium esteraromaticum: 1,10-phenanthroline [Fujii 1996]; Be2+ [Fujii 1996]; Co2+ [Fujii 1996]; Cu2+ [Fujii 1996]; Fe2+ [Fujii 1996]; insensitive to EDTA [Fujii 1996]; Ni2+ [Fujii 1996]; p-chloromercuribenzoate [Fujii 1996]; Zn2+ [Fujii 1996]
Specific activity in Microbacterium esteraromaticum: 243 µmol/min/mg [Fujii 1996]
Subunits in Microbacterium esteraromaticum: multimer (x * 40000, SDS-PAGE) [Fujii 1996]
Molecular weight in Microbacterium esteraromaticum: 40000 Da (x * 40000, SDS-PAGE) [Fujii 1996]; 440000 Da (gel filtration) [Fujii 1996]
pH optimum in Microbacterium esteraromaticum: 9 [Fujii 1996]
Temperature optimum in Microbacterium esteraromaticum: 45 °C [Fujii 1996]
pH stability in Microbacterium esteraromaticum: 5-10 [Fujii 1996]

Protein in Lactobacillus gasseri: studied in [Miyabe 2015]
Substrates and products in Lactobacillus gasseri: Gly-Pro-4-nitroanilide + H2O -> Gly + Pro-4-nitroanilide [Miyabe 2015]; the enzyme is likely a serine proteinase [Miyabe 2015]; Phe-Pro-Gly-Pro-Ile + H2O -> Phe + Pro-Gly-Pro-Ile [Miyabe 2015]; Tyr-Pro-Phe-Pro-Gly-Pro-Ile + H2O -> Tyr + Pro-Phe-Pro-Gly-Pro-Ile (i.e. BCM-7, beta-casomorphin 7) [Miyabe 2015]
Metals and ions in Lactobacillus gasseri: no significant effect by Ca2+ at 1 mM [Miyabe 2015]
Activators (+) in Lactobacillus gasseri: EDTA (slight activation at 1.0 mM) [Miyabe 2015]; no significant effect by 2-mercaptoethanol at 1 mM [Miyabe 2015]
Inhibitors (-) in Lactobacillus gasseri: Co2+ (slight inhibition at 0.1-1.0 mM) [Miyabe 2015]; Cu2+ (85% inhibition at 1 mM) [Miyabe 2015]; diisopropylfluorophosphate (87% inhibition at 1 mM) [Miyabe 2015]; Diprotin A [Miyabe 2015]; Hg2+ (98% inhibition at 1 mM) [Miyabe 2015]; Mg2+ (slight inhibition at 0.1-1.0 mM) [Miyabe 2015]; no significant effect by 2-mercaptoethanol at 1 mM [Miyabe 2015]; Phenylmethylsulfonylfluoride (88.5% inhibition at 1 mM) [Miyabe 2015]; Zn2+ (56% inhibition at 1 mM) [Miyabe 2015]
IC50 in Lactobacillus gasseri: 0.0244 mM for Diprotin A (pH 7.0, 55°C, recombinant enzyme) [Miyabe 2015]
Subunits in Lactobacillus gasseri: dimer (2 * 82000, SDS-PAGE) [Miyabe 2015]
Molecular weight in Lactobacillus gasseri: 173000 Da (gel filtration) [Miyabe 2015]
pH optimum in Lactobacillus gasseri: 7 (assay at) [Miyabe 2015]
Temperature optimum in Lactobacillus gasseri: 55 °C (assay at) [Miyabe 2015]
Purification in Lactobacillus gasseri: native enzyme 265fold in a seven step process, i.e. two steps of anion exchange chromatography, adsorption and hydrophobic interaction chromatography, two steps of gel filtration, and heparin affinity chromatography [Miyabe 2015]
Names used in Lactobacillus gasseri: LGAS_0712 [Miyabe 2015]; see also EC 3.4.14.11 [Miyabe 2015]; X-prolyl-dipeptidyl aminopeptidase [Miyabe 2015]

Protein in Bos taurus: studied in [Yoshimoto 1983]
Substrates and products in Bos taurus: Gly-L-Pro + H2O -> Gly + L-Pro [Yoshimoto 1983]; His-Pro + H2O -> His + Pro [Yoshimoto 1983]; L-Ala-Pro + H2O -> L-Ala + Pro [Yoshimoto 1983]; L-Met-L-Pro + H2O -> L-Met + L-Pro [Yoshimoto 1983]; L-Phe-L-Pro + H2O -> L-Phe + L-Pro [Yoshimoto 1983]; L-Val-L-Pro + H2O -> L-Val + L-Pro [Yoshimoto 1983]; Leu-Pro + H2O -> Leu + Pro [Yoshimoto 1983]; Pro-Pro + H2O -> Pro + Pro [Yoshimoto 1983]
Inhibitors (-) in Bos taurus: Cu2+ [Yoshimoto 1983]; Hg2+ [Yoshimoto 1983]; p-chloromercuribenzoate [Yoshimoto 1983]; Zn2+ (slightly) [Yoshimoto 1983]
KM in Bos taurus: 0.06 mM for L-Val-L-Pro [Yoshimoto 1983]; 0.14 mM for Gly-L-Pro [Yoshimoto 1983]; 0.38 mM for Pro-Pro [Yoshimoto 1983]; 0.39 mM for His-Pro [Yoshimoto 1983]; 0.76 mM for L-Phe-L-Pro [Yoshimoto 1983]; 0.81 mM for L-Met-L-Pro [Yoshimoto 1983]; 0.82 mM for Leu-Pro [Yoshimoto 1983]
Source tissue in Bos taurus: small intestine [Yoshimoto 1983]
Subunits in Bos taurus: dimer (2 * 53000-58000, SDS-PAGE) [Yoshimoto 1983]
Molecular weight in Bos taurus: 108000-116000 Da (gel filtration) [Yoshimoto 1983]
Temperature optimum in Bos taurus: 40 °C [Yoshimoto 1983]
pH stability in Bos taurus: 5-9 [Yoshimoto 1983]

Protein in Cavia porcellus: studied in [Brown 1983, Theriot 2009]
Substrates and products in Cavia porcellus: Ile-Pro + H2O -> Ile + Pro [Brown 1983]; L-Leu-L-Pro + H2O -> L-Leu + L-Pro [Brown 1983]; L-Met-L-Pro + H2O -> L-Met + L-Pro [Brown 1983]; the enzyme from guinea pig brain can also cleave substrates without a prolyl residue [Theriot 2009]
Metals and ions in Cavia porcellus: Co2+ (activates) [Theriot 2009]; Mn2+ (activates) [Theriot 2009]
Inhibitors (-) in Cavia porcellus: 1,10-phenanthroline [Brown 1983]; Cu2+ [Brown 1983]; Hg2+ [Brown 1983]; Zn2+ (slightly) [Brown 1983]
kcat in Cavia porcellus: 55.3 s-1 for Ile-Pro [Brown 1983]; 111 s-1 for L-Leu-L-Pro [Brown 1983]; 115 s-1 for L-Met-L-Pro [Brown 1983]
Specific activity in Cavia porcellus: 49.47 µmol/min/mg [Brown 1983]
Source tissue in Cavia porcellus: brain [Brown 1983, Theriot 2009]
Subunits in Cavia porcellus: dimer (1 * 64000 + 1 * 68000, SDS-PAGE) [Brown 1983]
Molecular weight in Cavia porcellus: 64000 Da (1 * 64000 + 1 * 68000, SDS-PAGE) [Brown 1983]; 68000 Da (1 * 64000 + 1 * 68000, SDS-PAGE) [Brown 1983]; 132000 Da (gradient gel electrophoresis) [Brown 1983]
pH optimum in Cavia porcellus: 7.5 [Brown 1983]
pH range in Cavia porcellus: 5.5-8.6 (less than 10% activity below and above) [Brown 1983]
Names used in Cavia porcellus: prolidase [Theriot 2009]

Protein in Lactococcus cremoris: studied in [Kaminogawa 1984, Booth 1990]
Substrates and products in Lactococcus cremoris: L-Ala-Pro + H2O -> L-Ala + Pro [Kaminogawa 1984]; L-Phe-Pro + H2O -> L-Phe + Pro [Kaminogawa 1984]; L-Val-Pro + H2O -> L-Val + Pro [Kaminogawa 1984]; Leu-Pro + H2O -> Leu + Pro [Kaminogawa 1984, Booth 1990]
Inhibitors (-) in Lactococcus cremoris: 1,10-phenanthroline [Kaminogawa 1984]; 2-mercaptoethanol [Kaminogawa 1984]; Cu2+ [Kaminogawa 1984]; EDTA [Kaminogawa 1984]; Hg2+ [Kaminogawa 1984]; N-ethylmaleimide [Kaminogawa 1984]; p-chloromercuribenzoate [Kaminogawa 1984]; Zn2+ (slightly) [Kaminogawa 1984]
KM in Lactococcus cremoris: 0.41 mM for Val-Pro [Kaminogawa 1984]; 0.61 mM for Ala-Pro [Kaminogawa 1984]; 0.76 mM for Phe-Pro [Kaminogawa 1984]; 0.82 mM for Leu-Pro [Kaminogawa 1984]
Localisation in Lactococcus cremoris: cytoplasm [Booth 1990]
Molecular weight in Lactococcus cremoris: 43000 Da (gel filtration) [Kaminogawa 1984]
pH optimum in Lactococcus cremoris: 6.5-7.5 [Kaminogawa 1984]
Temperature optimum in Lactococcus cremoris: 40 °C [Kaminogawa 1984]
Thermal stability in Lactococcus cremoris: 40 °C (inactivation above) [Kaminogawa 1984]

Protein in Macaca radiata: monkey [Baksi 1974]
Substrates and products in Macaca radiata: Gly-Hyp + H2O -> Gly + Hyp [Baksi 1974]; Gly-L-Pro + H2O -> Gly + L-Pro [Baksi 1974]; Pro-Hyp + H2O -> Pro + Hyp [Baksi 1974]
Metals and ions in Macaca radiata: Mn2+ (requirement) [Baksi 1974]
Inhibitors (-) in Macaca radiata: Ag+ [Baksi 1974]; Cd2+ [Baksi 1974]; Co2+ [Baksi 1974]; Cu2+ [Baksi 1974]; Cupferron (N-Hydroxy-N-nitrosobenzeneamine ammonium salt) [Baksi 1974]; Hg2+ [Baksi 1974]; Ni2+ [Baksi 1974]; p-hydroxymercuribenzoate [Baksi 1974]; Zn2+ (slightly) [Baksi 1974]
KM in Macaca radiata: 6.7 mM for Gly-Hyp [Baksi 1974]; 7.1 mM for Gly-L-Pro [Baksi 1974]; 12.5 mM for Pro-Hyp [Baksi 1974]
Source tissue in Macaca radiata: small intestine [Baksi 1974]
Thermal stability in Macaca radiata: 37 °C (slow inactivation in absence of Mn2+) [Baksi 1974]
Storage in Macaca radiata: -20°C, 0.02 M Tris-HCl, pH 7.0, 4.0 mg/ml protein, at least 1 month [Baksi 1974]

Protein in Alteromonas sp.: studied in [Theriot 2009, Vyas 2010]
Substrates and products in Alteromonas sp.: OPAA-2 can hydrolyze organophosphorus acid nerve agents, such as sarin and soman. OPAA-2 has been reclassified as a prolidase because it can also efficiently hydrolyze X-Pro dipeptides. The enzyme OPAA-2 shows activity with P-F, P-C and P-O bonds. It can also preferentially cleave the dipeptides Leu-Pro and Ala-Pro and is specific for dipeptides with proline in the C-terminal position, but shows no activity with the substrates Pro-Leu and Pro-Gly [Theriot 2009]; the bifunctional enzyme is active on the nerve agent organophosphate substrate diisopropyl fluorophosphate, DFP, producing N,N'-diisopropyldiamidophosphate, binding structure modelling, overview [Vyas 2010]
Metals and ions in Alteromonas sp.: Mn2+ (requires divalent cations for activity, most active with manganese) [Theriot 2009]; OPAA-2 has a conserved binuclear metal center [Theriot 2009]; Mn2+ (the enzyme harbors binuclear Mn2+ ions within the active site) [Vyas 2010]
Inhibitors (-) in Alteromonas sp.: N,N'-diisopropyldiamidofluorophosphate (i.e. DDFP or mipafox) [Vyas 2010]
Specific activity in Alteromonas sp.: activities of strain JD6.5 enzyme in the presence or absence of various biodegradeable and water-soluble wetting agents, degreasers, or foams, overview [Theriot 2009]; 1950 µmol/min/mg [Theriot 2009]
Function in Alteromonas sp.: physiological function (OPAA-2 is active in detoxification of organophosphorus compounds, the nerve agents GB, sarin or O-isopropyl methylphosphonofluoridate, VX and blister agent HD, a sulfur mustard, overview) [Theriot 2009]
Subunits in Alteromonas sp.: monomer [Theriot 2009]; The OPAA structure is composed of two domains, amino and carboxy domains, with the latter exhibiting a pita bread architecture and harboring the active site with the binuclear Mn2+ ions [Vyas 2010]
Crystal structure in Alteromonas sp.: purified enzyme, hanging drop method, mixing of 0.002 ml of protein solution containing 10 mg/ml protein in 1 mM 2-mercaptoethanol, 0.1 mM MnCl2, and 10 mM Tris-HCl, pH 7.2, with 0.002 ml of reservoir solution containing 16% PEG 4000, 20 mM MnCl2, 1 mM 2-mercaptoethanol, 270 mM ammonium acetate, and 60 mM sodium acetate, pH 4.6, at 20°C, 2-4 days, X-ray diffraction structure determination and analysis [Vyas 2010]
Application in Alteromonas sp.: degradation (advantages of using Alteromonas recombinant prolidase in biodecontamination foams due to its high activity against G-type nerve agents, such as soman and sarin) [Theriot 2009]
Names used in Alteromonas sp.: OPAA-2 [Theriot 2009]; organophosphorus acid anhydrolase [Theriot 2009]; prolidase [Theriot 2009, Vyas 2010]; OPAA [Vyas 2010]; organophosphate acid anhydrolase [Vyas 2010]; organophosphate anhydrolase/prolidase [Vyas 2010]

Protein in Escherichia coli: B [Ruttloff 1982]; studied in [Park 2004]
Substrates and products in Escherichia coli: Ala-Pro-Gly + H2O -> Ala + Pro-Gly [Ruttloff 1982]; Gly-L-Pro + H2O -> Gly + L-Pro [Ruttloff 1982]; Gly-Pro-Ala + H2O -> Gly + Pro-Ala [Ruttloff 1982]; Gly-Pro-Gly + H2O -> Gly + Pro-Gly [Ruttloff 1982]; L-Phe-Pro + H2O -> L-Phe + Pro [Ruttloff 1982]; Leu-Pro + H2O -> Leu + Pro [Ruttloff 1982]; L-Met-L-Pro + H2O -> L-Met + L-Pro [Park 2004]; enzyme additionally catalyzes the stereoselective hydrolysis of organophosphate triesters and organophosphate diesters such as (S)-methyl phenyl 4-nitrophenyl phosphate with 70fold preferrence for the (S)-enantiomer. Enzyme hydrolyzes 4-nitrophenyl analogs of sarin, soman, and VX [Park 2004]
Metals and ions in Escherichia coli: Mn2+ (requirement) [Ruttloff 1982]
KM in Escherichia coli: 0.006 mM for Gly-L-Pro [Ruttloff 1982]
kcat in Escherichia coli: 109 s-1 for L-Met-L-Pro [Park 2004]
pH optimum in Escherichia coli: 7.6-9 (Tris-HCl buffer) [Ruttloff 1982]
Temperature optimum in Escherichia coli: 37 °C [Ruttloff 1982]
pH stability in Escherichia coli: 8.6 [Ruttloff 1982]
Storage in Escherichia coli: 4°C [Ruttloff 1982]
Purification in Escherichia coli: recombinant enzyme [Park 2004]
Names used in Escherichia coli: PepQ [Park 2004]

Protein in Deinococcus radiodurans: studied in [Are 2017b]
Substrates and products in Deinococcus radiodurans: Lys-Pro + H2O -> Lys + Pro [Are 2017b]; Met-Pro + H2O -> Met + Pro [Are 2017b]; the decreasing order of preference for the P1 residue in the Xaa-Pro dipeptides is Ala, Ser, Phe=Lys, Met, Leu, Gly, Arg, Pro, Val, Tyr, Ile, His, Asp [Are 2017b]; Phe-Pro + H2O -> Phe + Pro [Are 2017b]
Metals and ions in Deinococcus radiodurans: Mn2+ (presence of 1 mM in the assay) [Are 2017b]
KM in Deinococcus radiodurans: 1.3 mM for Phe-Pro (pH 8.0, 55°C) [Are 2017b]; 1.5 mM for Lys-Pro (pH 8.0, 55°C) [Are 2017b]; 1.7 mM for Met-Pro (pH 8.0, 55°C) [Are 2017b]
kcat in Deinococcus radiodurans: 178 s-1 for Met-Pro (pH 8.0, 55°C) [Are 2017b]; 256 s-1 for Phe-Pro (pH 8.0, 55°C) [Are 2017b]; 349 s-1 for Lys-Pro (pH 8.0, 55°C) [Are 2017b]
kcat/KM in Deinococcus radiodurans: 102 mM-1 s-1 for Met-Pro (pH 8.0, 55°C) [Are 2017b]; 201 mM-1 s-1 for Phe-Pro (pH 8.0, 55°C) [Are 2017b]; 233 mM-1 s-1 for Lys-Pro (pH 8.0, 55°C) [Are 2017b]
Variants in Deinococcus radiodurans: R46A (two orders of magnitude loss in the enzymatic activity for all the dipeptides attempted. The Glu340 side-chain interacts with Arg46 and stabilizes its side-chain conformation that is appropriate for substrate binding) [Are 2017b]
Crystal structure in Deinococcus radiodurans: to 1.4 A resolution. XPP forms a dimeric structure via unique dimer stabilization loops of N-terminal domains such that their C-terminal domains are placed far apart from each other [Are 2017b]
Names used in Deinococcus radiodurans: XPP [Are 2017b]

Protein in Mycobacterium tuberculosis: pepE (P9WHS7) [Are 2017a]
Substrates and products in Mycobacterium tuberculosis: Leu-Pro + H2O -> Leu + Pro (best substrate) [Are 2017a]; Met-Pro + H2O -> Met + Pro [Are 2017a]; decreasing order of preference for the N-terminal residue of the Xaa-Pro dipeptides in presence of Mn2+ ions is Leu, Pro, Phe, Met, Arg, Lys, Ile, Ser, His, Ala, Gly, Val, Asp while in that of Zn2+ ions is Leu, Phe, Met, Pro, Arg, Lys, Ala, Ile, Ser, Gly, Val, Asp [Are 2017a]; Phe-Pro + H2O -> Phe + Pro [Are 2017a]; Ser-Pro + H2O -> Ser + Pro [Are 2017a]; Tyr-Pro + H2O -> Tyr + Pro [Are 2017a]
Metals and ions in Mycobacterium tuberculosis: Mn2+ (maximum activity in presence of Mn2+ ions, addition of 1 mM to the assay) [Are 2017a]
KM in Mycobacterium tuberculosis: 6.6 mM for Leu-Pro (pH 7.5, 55°C) [Are 2017a]
kcat in Mycobacterium tuberculosis: 1000 s-1 for Leu-Pro (pH 7.5, 55°C) [Are 2017a]
kcat/KM in Mycobacterium tuberculosis: 200 mM-1 s-1 for Leu-Pro (pH 7.5, 55°C) [Are 2017a]
Temperature optimum in Mycobacterium tuberculosis: 55 °C [Are 2017a]
Temperature range in Mycobacterium tuberculosis: 50 °C (100% loss of activity at 50°C in absence of Mn2+) [Are 2017a]; 65 °C (50% loss of activity at 65°C in presence of Mn2+) [Are 2017a]
Names used in Mycobacterium tuberculosis: PepE [Are 2017a]

Protein in Xanthomonas campestris: pepQ (Q8P839) [Kumar 2014a]
Subunits in Xanthomonas campestris: dimer [Kumar 2014a]; dimer (2 * 42800, calculated) [Kumar 2014a]
Molecular weight in Xanthomonas campestris: 42800 Da (calculated from cDNA) [Kumar 2014a]; 70000 Da (gel filtration) [Kumar 2014a]
Crystal structure in Xanthomonas campestris: XPD43 is crystallized to 1.83 A resolution using the microbatch-under-oil technique [Kumar 2014a]
Cloning in Xanthomonas campestris: expressed in Escherichia coli as a His-tagged fusion protein [Kumar 2014a]; to 1.83 A resolution. The crystal belongs to space group P212121, with unit-cell parameters a = 84.32, b = 105.51, c = 111.35 A. Two monomers are expected to be present in the asymmetric unit of the crystal [Kumar 2014a]
Purification in Xanthomonas campestris: using Ni-NTA chromatography [Kumar 2014a]
Names used in Xanthomonas campestris: PepQ [Kumar 2014a]; Xaa-Pro dipeptidase [Kumar 2014a]; XPD [Kumar 2014a]; XPD43 [Kumar 2014a]

Protein in Neurospora crassa: studied in [Johnson 1974]
Substrates and products in Neurospora crassa: Gly-L-Pro + H2O -> Gly + L-Pro [Johnson 1974]; L-Met-Pro + H2O -> L-Met + Pro [Johnson 1974]; L-Val-L-Pro + H2O -> L-Val + L-Pro [Johnson 1974]
KM in Neurospora crassa: 0.41 mM for L-Val-L-Pro [Johnson 1974]; 0.81 mM for Met-Pro [Johnson 1974]; 1.3 mM for Gly-L-Pro [Johnson 1974]
Specific activity in Neurospora crassa: 217 µmol/min/mg [Johnson 1974]
Stability in Neurospora crassa: instable during purification [Johnson 1974]
Purification in Neurospora crassa: partial [Johnson 1974]

Protein in Arthrobacter sp.: studied in [Ryden 1971]
Substrates and products in Arthrobacter sp.: Gly-Pro + H2O -> Gly + Pro [Ryden 1971]
Inhibitors (-) in Arthrobacter sp.: EDTA [Ryden 1971]; p-chloromercuribenzoate [Ryden 1971]
pH optimum in Arthrobacter sp.: 7.5 [Ryden 1971]
pH stability in Arthrobacter sp.: 6-10 [Ryden 1971]
Thermal stability in Arthrobacter sp.: 50 °C (inactivation above) [Ryden 1971]
Storage in Arthrobacter sp.: 4°C, 1 week, 74% activity [Ryden 1971]

Protein in Mus musculus: studied in [Lupi 2005, Surazynski 2005a]
Substrates and products in Mus musculus: Gly-L-Pro + H2O -> Gly + L-Pro [Lupi 2005]
Activators (+) in Mus musculus: 8-Br-cGMP (strong and rapid stimulation of enzyme activity by phosphorylation) [Surazynski 2005a]; NO (NO-donors such as SIN I and DETA/NO increase enzyme activity in time- and dose-dependent manner. Enzyme activity also increases upon transfection of cells with iNOS. Increased enzymic activity is accompanied by increase in serine/threonine phosphorylation of enzyme) [Surazynski 2005a]
Inhibitors (-) in Mus musculus: N-Benzyloxycarbonyl-L-proline (daily injection of inhibitor for 3 weeks results in significant reduction of enzyme activity in erythrocyte. Inhibitor is not degraded in vivo) [Lupi 2005]
Source tissue in Mus musculus: erythrocyte [Lupi 2005]; NIH-3T3 cell (fibroblast cell line) [Surazynski 2005a]
Post-translational modification in Mus musculus: phosphoprotein (increased enzymic activity after treatment with NO donors is accompanied by increase in serine/threonine phosphorylation of enzyme. 8-Br-cGMP strongly and rapidly stimulates enzyme activity by phosphorylation) [Surazynski 2005a]

Protein in Xanthomonas campestris pv. campestris DSM 3586: pepQ (Q8P839) [Kumar 2014b, Are 2017a]
Substrates and products in Xanthomonas campestris pv. campestris DSM 3586: Xaa-Pro dipeptidase (XPD) specifically cleaves a trans Xaa-Pro peptide bond in dipeptides with a prolyl residue at the carboxy-terminus [Kumar 2014b]; Arg-Pro + H2O -> Arg + Pro [Are 2017a]; Leu-Pro + H2O -> Leu + Pro [Are 2017a]; Met-Pro + H2O -> Met + Pro [Are 2017a]; enzyme exhibits allosteric behavior and substrate inhibition toward dipeptides Leu-Pro, Pro-Pro, His-Pro, Lys-Pro and Tyr-Pro. The order of preference for the N-terminal residue of the Xaa-Pro dipeptides is similar in presence of Mn2+ ions (in decreasing order: Phe, Ser, Met, Leu, Ala, Pro, His, Arg, Ile, Gly, Val, Asp) and Zn2+ ions (0.005 mM) (Met, Phe, SerN, Leu, Ala, Pro, Arg, Lys, Ile=Gly, Val, Asp). The activity towards all the substrates is 4-5 times higher in presence of Mn2+ than Zn2+ ions [Are 2017a]; Phe-Pro + H2O -> Phe + Pro [Are 2017a]

Protein in Trichomonas vaginalis: TVAG_403460 (A2F8Y2) [Arreola 2018]
Subunits in Trichomonas vaginalis: x * 50000, SDS-PAGE [Arreola 2018]; formation of the standard dimer is structurally unstable in aqueous solution [Arreola 2018]
Crystal structure in Trichomonas vaginalis: structure of the recombinant enzyme determined at 3.4 A resolution [Arreola 2018]
Cloning in Trichomonas vaginalis: expression in Escherichia coli [Arreola 2018]
Names used in Trichomonas vaginalis: clan MG aminopeptidase P-like metallopeptidase [Arreola 2018]; MP50 [Arreola 2018]

Protein in Escherichia coli B / ATCC 11303: B [Ruttloff 1982]
Substrates and products in Escherichia coli B / ATCC 11303: Ala-Pro-Gly + H2O -> Ala + Pro-Gly [Ruttloff 1982]; Gly-Pro-Ala + H2O -> Gly + Pro-Ala [Ruttloff 1982]; Gly-Pro-Gly + H2O -> Gly + Pro-Gly [Ruttloff 1982]; L-Phe-Pro + H2O -> L-Phe + Pro [Ruttloff 1982]; Leu-Pro + H2O -> Leu + Pro [Ruttloff 1982]

Protein in Canis lupus familiaris: random source, mixed breed dogs, gene pepQ [McCaw 2007]
Source tissue in Canis lupus familiaris: lymph node [McCaw 2007]; lymphoma cell (prolidase is down-regulated in lymphoma samples) [McCaw 2007]
Application in Canis lupus familiaris: diagnostics (prolidase might be a useful marker for the diagnosis of lymphoma) [McCaw 2007]
Names used in Canis lupus familiaris: prolidase [McCaw 2007]; Proline dipeptidase [McCaw 2007]

Protein in Lactococcus lactis NRRL B-1821: pepQ (A8WBX8) (gene pepQ; gene pepQ) [Yang 2008]
Substrates and products in Lactococcus lactis NRRL B-1821: Arg-Pro + H2O -> Arg + Pro (the substrate Leu-Pro is preferred with cofactor zinc, whereas Arg-Pro is preferred with manganese, the enzyme shows an allosteric response to changes in substrate concentrations, with a Hill constant of 1.57 for Arg-Pro) [Yang 2008]; Leu-Pro + H2O -> Leu + Pro (the substrate Leu-Pro is preferred with cofactor zinc, whereas Arg-Pro is preferred with manganese, the enzyme shows an allosteric response to changes in substrate concentrations, with a Hill constant of 1.53 for Leu-Pro) [Yang 2008]; substrate specificity, dependent on the catalytic metal cation, overview, no activity with Pro-Pro, Glu-Pro, Gly-Pro, Asp-Pro, Leu-Leu-Pro, and Leu-Val-Pro, molecular modeling, overview [Yang 2008]; Phe-Pro + H2O -> Phe + Pro [Yang 2008]; Val-Pro + H2O -> Val + Pro [Yang 2008]

Protein in Pyrococcus horikoshii ATCC 700860 / DSM 12428 / JCM 9974 / NBRC 100139 / OT-3 / 700860D-5: pepQ (O58885), pepQ (P81535) (pepQ (O58885): PH1149 or PepQ; isozyme PH1149; pepQ (P81535): PH0974 or PepQ; gene pepQ, isozyme PH0974 or PepQ) [Theriot 2010a]
Substrates and products in Pyrococcus horikoshii ATCC 700860 / DSM 12428 / JCM 9974 / NBRC 100139 / OT-3 / 700860D-5: Arg-Pro + H2O -> Arg + Pro [Theriot 2010a]; Leu-Pro + H2O -> Leu + Pro (high activity) [Theriot 2010a]; Met-Pro + H2O -> Met + Pro (best substrate) [Theriot 2010a]; substrate specificity, overview [Theriot 2010a]; Pro-Ala + H2O -> Pro + Ala (very low activity) [Theriot 2010a]

References:
[Kaminogawa 1984] Kaminogawa, S.; Azuma, N.; Hwang, I.K.; Suzuki, Y.; Yamauchi, K. Isolation and characterization of a prolidase from Streptococcus cremoris H61 (1984), Agric. Biol. Chem., 48, 3035-3040.
[Yoshimoto 1983] Yoshimoto, T.; Matsubara, F.; Kawano, E.; Tsuru, D. Prolidase from bovine intestine: purification and characterization (1983), J. Biochem., 94, 1889-1896.
[Brown 1983] Brown, P.; O'Cuinn, G. The purification and characterization of a proline dipeptidase from guinea pig brain (1983), J. Biol. Chem., 258, 6147-6154.
[Ruttloff 1982] Ruttloff, H.; Friese, E.; Lasch, J.; Koelsch, R. Gewinnung und Charakterisierung von Prolidase aus Escherichia coli B II. Charakterisierung, Reinigung und Traegerfixierung des Enzyms (1982), Acta Biotechnol., 2, 161-170.
[Johnson 1974] Johnson, G.L.; Brown, J.L. Partial purification and characterization of two peptidases from Neurospora crassa (1974), Biochim. Biophys. Acta, 370, 530-540.
[Baksi 1974] Baksi, K.; Radhakrishnan, A.N. Purification and properties of prolidase (imidodipeptidase) from monkey small intestine (1974), Indian J. Biochem. Biophys., 11, 7-11.
[Ryden 1971] Ryden, A.C. Separation and characterization of three proline peptidases from a strain of Arthrobacter (1971), Acta Chem. Scand., 25, 847-858.
[Morel 1999] Morel, F.; Frot-Coutaz, F.; Aubel, D.; Portalier, R.; Atlan, D. Characterization of a prolidase from Lactobacillus delbrueckii subsp. bulgaricus CNRZ 397 with an unusual regulation of biosynthesis (1999), Microbiology, 145, 437-446.
[Suga 1995] Suga, K.; Kabashima, T.; Ito, K.; Tsuru, D.; Okamura, H.; Kataoka, J.; Yoshimoto, T. Prolidase from Xanthomonas maltophilia: purification and characterization of the enzyme (1995), Biosci. Biotechnol. Biochem., 59, 2087-2090.
[Fujii 1996] Fujii, M.; Nagaoka, Y.; Imamura, S.; Shimizu, T. Purification and characterization of a prolidase from Aureobacterium esteraromaticum (1996), Biosci. Biotechnol. Biochem., 60, 1118-1122.
[Stucky 1995] Stucky, K.; Klein, F.R.; Schueller, A.; Matern, H.; Henrich, B.; Plapp, R. Cloning and DNA sequence analysis of pepQ, a prolidase gene from Lactobacillus delbrueckii subsp. lactis DSM7290 and partial characterization of its product (1995), Mol. Gen. Genet., 247, 494-500.
[Booth 1990] Booth, M.; Donnelly, W.J.; Fhaolain, I.N.; Jennings, P.V.; O'Cuinn, G. Proline-specific peptidases of Streptococcus cremoris AM2 (1990), J. Dairy Res., 57, 79-88.
[Park 2004] Park, M.S.; Hill, C.M.; Li, Y.; Hardy, R.K.; Khanna, H.; Khang, Y.H.; Raushel, F.M. Catalytic properties of the PepQ prolidase from Escherichia coli (2004), Arch. Biochem. Biophys., 429, 224-230.
[Lupi 2005] Lupi, A.; Rossi, A.; Vaghi, P.; Gallanti, A.; Cetta, G.; Forlino, A. N-benzyloxycarbonyl-L-proline: An in vitro and in vivo inhibitor of prolidase (2005), Biochim. Biophys. Acta, 1744, 157-163.
[Surazynski 2005a] Surazynski, A.; Liu, Y.; Miltyk, W.; Phang, J.M. Nitric oxide regulates prolidase activity by serine/threonine phosphorylation (2005), J. Cell. Biochem., 96, 1086-1094.
[McCaw 2007] McCaw, D.L.; Chan, A.S.; Stegner, A.L.; Mooney, B.; Bryan, J.N.; Turnquist, S.E.; Henry, C.J.; Alexander, H.; Alexander, S. Proteomics of canine lymphoma identifies potential cancer-specific protein markers (2007), Clin. Cancer Res., 13, 2496-2503.
[Yang 2008] Yang, S.I.; Tanaka, T. Characterization of recombinant prolidase from Lactococcus lactis - changes in substrate specificity by metal cations, and allosteric behavior of the peptidase (2008), FEBS J., 275, 271-280.
[Theriot 2009] Theriot, C.M.; Tove, S.R.; Grunden, A.M. Biotechnological applications of recombinant microbial prolidases (2009), Adv. Appl. Microbiol., 68, 99-132.
[Theriot 2010a] Theriot, C.M.; Tove, S.R.; Grunden, A.M. Characterization of two proline dipeptidases (prolidases) from the hyperthermophilic archaeon Pyrococcus horikoshii (2010), Appl. Microbiol. Biotechnol., 86, 177-188.
[Vyas 2010] Vyas, N.K.; Nickitenko, A.; Rastogi, V.K.; Shah, S.S.; Quiocho, F.A. Structural insights into the dual activities of the nerve agent degrading organophosphate anhydrolase/prolidase (2010), Biochemistry, 49, 547-559.
[Kumar 2014a] Kumar, A.; Are, V.; Ghosh, B.; Agrawal, U.; Jamdar, S.; Makde, R.; Sharma, S. Crystallization and preliminary X-ray diffraction analysis of Xaa-Pro dipeptidase from Xanthomonas campestris (2014), Acta Crystallogr. Sect. F, 70, 1268-1271.
[Kumar 2014b] Kumar, A.; Are, V.N.; Ghosh, B.; Agrawal, U.; Jamdar, S.N.; Makde, R.D.; Sharma, S.M. Crystallization and preliminary X-ray diffraction analysis of Xaa-Pro dipeptidase from Xanthomonas campestris (2014), Acta Crystallogr. Sect. F, 70, 1268-1271.
[Are 2017a] Are, V.N.; Kumar, A.; Kumar, S.; Goyal, V.D.; Ghosh, B.; Bhatnagar, D.; Jamdar, S.N.; Makde, R.D. Crystal structure and biochemical investigations reveal novel mode of substrate selectivity and illuminate substrate inhibition and allostericity in a subfamily of Xaa-Pro dipeptidases (2017), Biochim. Biophys. Acta, 1865, 153-164 .
[Miyabe 2015] Miyabe, R.; Takahashi, Y.; Matsufuji, H.; Ogihara, J.; Ito, K.; Kawai, Y.; Masuda, T.; Suzuki, K.; Oda, M. Purification and partial characterization of an X-prolyl-dipeptidyl aminopeptidase from lactobacillus gasseri me-284 (2015), Food Sci. Technol. Res., 21, 445-451 .
[Arreola 2018] Arreola, R.; Villalpando, J.L.; Puente-Rivera, J.; Morales-Montor, J.; Rudino-Pinera, E.; Alvarez-Sanchez, M.E. Trichomonas vaginalis metalloproteinase TvMP50 is a monomeric aminopeptidase P-like enzyme (2018), Mol. Biotechnol., 60, 563-575 .
[Are 2017b] Are, V.; Jamdar, S.; Ghosh, B.; Goyal, V.; Kumar, A.; Neema, S.; Gadre, R.; Makde, R. Crystal structure of a novel prolidase from Deinococcus radiodurans identifies new subfamily of bacterial prolidases (2017), Proteins, 85, 2239-2251 .